Pathway figure: Signaling Cross-Talk between Salicylic and Gentisic Acid in the ‘Candidatus Phytoplasma Solani’ Interaction with Sangiovese Vines
Paper: Signaling Cross-Talk between Salicylic and Gentisic Acid in the ‘Candidatus Phytoplasma Solani’ Interaction with Sangiovese Vines. Eliana Nutricati, et al. Plants (Basel). 2023 Jul;12(14):2695. PMC10383235, F7

Caption: General phenylpropanoid biosynthetic pathway and expression analysis by qRT-PCR of biosynthetic genes in leaves collected from ‘Ca. P. solani’-positive plants, expressed as fold change (FC) relative to ‘Ca. P. solani’-negative plants. Samples were collected in May, July, August, and September. The reported compounds detected by HPLC ESI/MS-TOF and key biosynthetic genes and relative enzymes are in red. PAL, phenylalanine ammonia-lyase; C4H cinnamate 4-hydroxylase; CHS, chalcone synthase; F3H, flavanone-3-hydroxylase; F3′H, flavonoid-3′-hydroxylase; FLS, flavonol synthase; DFR, dihydroflavonol reductase. Red lines highlight the 2-fold change to graphically identify genes upregulated in positive plants compared to negative ones. ANOVA results were reported based on their statistical significance. * p < 0.05, ** p < 0.01, *** p < 0.001.
